Fbxo44 (MGI:MGI:1354744)
Organism: Mus musculus, Homo sapiens
Type: Gene Ontology causal activity model

Annotated activities:
- Fbxo44 acts causally upstream of or within proteasomal protein catabolic process (input RGS2) [sequence orthology: PMID 25970626]
- Fbxo44 has protein binding; input Rgs2 [physical interaction: PMID 25970626]